n-TUtca2, SelenoW mouse PMID:29615406
GO-CAM causal activity model. Organism: Mus musculus.

Activities:
1. activity of n-TUtca2 [mutant phenotype: PMID 29615406]
   is causally upstream of or within macrophage differentiation [mutant phenotype: PMID 29615406]
2. activity of Selenow [mutant phenotype: PMID 29615406]
   is causally upstream of or within response to stress [mutant phenotype: PMID 29615406]
3. activity of Selenow [mutant phenotype: PMID 29615406]
   is causally upstream of or within erythrocyte differentiation [mutant phenotype: PMID 29615406]
4. activity of n-TUtca2 [mutant phenotype: PMID 29615406]
   is causally upstream of or within erythrocyte differentiation [mutant phenotype: PMID 29615406]
5. activity of n-TUtca2 [mutant phenotype: PMID 29615406]
   is causally upstream of or within spleen development [mutant phenotype: PMID 29615406]
6. activity of n-TUtca2 [mutant phenotype: PMID 29615406]
   is causally upstream of or within response to stress [mutant phenotype: PMID 29615406]

Gene products: Selenow, n-TUtca2